Pathway figure: Activation of Anti-tumor Immune Responses by Release of DAMPs in Nano-Integrated Therapy
Paper: Nanomaterial-Driven Regulated Cell Death: Mechanistic Insights and Novel Strategies for Tumor Therapy. Yiheng Luo, et al. Int J Nanomedicine. 2025;20(NA). PMC12581889, F5
Possible Homo sapiens genes, matched automatically to the figure's text: RIPK1, RIPK3, HMGB1, DLAT, ACSL4, GPX4, GSDME

Caption: Activation of Anti-tumor Immune Responses by Release of DAMPs in Nano-Integrated Therapy. Nano-integrated therapy inhibits glutamine metabolism to reverse T cell exhaustion and restore anti-tumor function. It also induces necroptosis, leading to the release of HMGB1 and calreticulin (CRT), which promotes macrophage polarization toward the M1 phenotype. Cuproptosis-based and ferroptosis-based strategies trigger immunogenic cell death, accompanied by the release of HMGB1, CRT, and ATP, thereby enhancing antigen uptake and presentation. Moreover, nanomaterials upregulate the cGAS–STING signaling pathway through cGAMP accumulation, promoting DC maturation and CD8+ T cell activation; pyroptosis can further amplify anti-tumor immunity by facilitating DAMPs release and remodeling the immune microenvironment
